Pathway figure: Restriction of sulfur-containing AAs, such as Met or Cys, increases H2S production through TSP pathway activation, including the activation of CBS and CGL
Paper: The impact of dietary protein intake on longevity and metabolic health. Munehiro Kitada, et al. EBioMedicine. 2019 May;43:632-640. PMC6562018, F3

Caption: Restriction of sulfur-containing AAs, such as Met or Cys, increases H2S production through TSP pathway activation, including the activation of CBS and CGL. H2S exerts anti-oxidative/anti-inflammatory effects. A LP/LPHC diet or MetR suppresses mTORC1, which leads to TSP pathway activation, and reduces the overproduction of ROS from mitochondria. BCAA restriction suppresses oxidative stress and inflammation through inhibition of NADPH oxidase and NF-κB.
